Curated chemical-gene interactions, Comparative Toxicogenomics Database
Organism: Homo sapiens

The compound results in increased activity of protein:
- NR1I3 (PMID 28927721)

Interactions in context:
- Dihydrotestosterone inhibits the reaction [the compound results in increased activity of AR protein] (PMID 15064155)
- the compound binds to and results in increased activity of NR1I2 protein (PMID 21115097)
- the compound metabolite binds to and results in increased activity of NR1I2 protein (PMID 21115097)

Compound: piperophos (MeSH C077545)
